A drug

## Properties
* Formula: C9H4Cl3IO
* Exact mass: 359.8372
* Mol weight: 361.39

## Efficacy
* Antifungal

The drug described above: Haloprogin (JAN/USAN/INN)
KEGG drug D00339
Also called: Halotex (TN)

## Classification
* Anatomical Therapeutic Chemical (ATC) classification > D DERMATOLOGICALS > D01 ANTIFUNGALS FOR DERMATOLOGICAL USE > D01A ANTIFUNGALS FOR TOPICAL USE > D01AE Other antifungals for topical use > D01AE11 Haloprogin
* Risk category of Japanese OTC drugs > Second-class OTC drugs > Inorganic and organic chemicals > Haloprogin
* Rx-to-OTC switch list in the USA [br08315.html]

## Comment
* Trichlorobenzene derivative
* ATC code: D01AE11

## Cross-references
* CAS: 777-11-7
* PubChem: 7847405
* ChEBI: 5614
* LigandBox: D00339
* NIKKAJI: J3.326J
